CROHN_IEC (part 4 of 4)
Organism: Homo sapiens
SIGNOR pathway: SIGNOR-CROHN_IEC

Causal relations, from stimulus to outcome:
- PELI3 down-regulates the quantity of TRAF6 by ubiquitination.
  Evidence (PMID 25526310; Homo sapiens): Finally, we used coexpression studies to directly demonstrate that Pellino3 inhibits the ability of wild-type TRAF6 to stabilize HIF-1alpha but not the stabilizing effects of the K124A TRAF6 mutant that is resistant to ubiquitination. In the present study, Pellino3 ubiquitinates TRAF6 with lysine 63-linked polyubiquitin chains to block the interaction of TRAF6 with HIF-1α.
- PELI3 down-regulates the activity of IRF4 by ubiquitination at Lys48 (LVWENEEkSIFRIPW).
  Evidence (PMID 37341064; Homo sapiens, HEK-293-TrkB cell): Peli3 induces the degradation of IRF4 through K48‐mediated ubiquitination  To detect the direct interaction of Peli3 and IRF4, Peli3 and IRF4 DNA constructs were transfected into HEK293 cells.
- AIFM2 (Ferroptosis suppressor protein 1) up-regulates Apoptosis (phenotype) (indirect).
  Evidence (PMID 12135761; Homo sapiens, EB-1 cell): The PRG3 gene is a potential p53 target gene in a p53‐dependent apoptosis pathway. These results clearly indicate that the ectopic expression of PRG3 induces apoptosis.
- TAB2 (TGF-beta-activated kinase 1 and MAP3K7-binding protein 2) up-regulates JNK (protein family) by binding.
  Evidence (PMID 25290089; Homo sapiens): The irak1/traf6 complex can also activate jnk and p38 signalling through assembly of a catalytically active tab2-tab3-tak1 complex.
- TAB2 up-regulates p38 (protein family) by binding.
  Evidence (PMID 25290089; Homo sapiens): The irak1/traf6 complex can also activate jnk and p38 signalling through assembly of a catalytically active tab2-tab3-tak1 complex.
- TAB2 up-regulates the activity of MAP3K7 by binding.
  Evidence (PMID 14670075; Homo sapiens): Our results indicate that two distinct TAK1 complexes are present in cells. One comprises TAK1 complexed with TAB1 and TAB2, and the other TAK1 complexed with TAB1 and TAB3. Both complexes are activated in response to tumour necrosis factor-alpha or interleukin-1 in human epithelial KB cells or bacterial lipopolysaccharide in RAW264.7 macrophages
  Evidence (PMID 14633987; Homo sapiens): These results suggest that TAB2 and TAB3 function redundantly as mediators of TAK1 activation in IL-1 and TNF signal transduction.
  Evidence (PMID 8638164; Homo sapiens): The yeast two-hybrid system has now revealed two human proteins, termed tab1 and tab2 (for tak1 binding protein), that interact with tak1. Overproduction of tab1 enhanced activity of the plasminogen activator inhibitor 1 gene promoter, which is regulated by tgf-beta, and increased the kinase activity of tak1. . These results define tab2 as an adaptor linking tak1 and traf6 and as a mediator of tak1 activation in the il-1 signaling pathway . taken together, these results indicate that polyubiquitination of rip1 mediates the independent recruitment of tab2 and nemo, which in turn recruits tak1 and ikk, respectively, to tnf-r1.
- TBK1 (Serine/threonine-protein kinase TBK1) up-regulates the activity of NfKb-p65/p50 (complex) by phosphorylation.
  Evidence (PMID 15489227; Homo sapiens): Constitutive and interleukin-1-inducible Phosphorylation of p65 NF-{kappa}B at Serine 536 Is Mediated by Multiple Protein Kinases Including I{kappa}B Kinase (IKK)-{alpha}, IKK{beta}, IKK{epsilon}, TRAF Family Member-Associated (TANK)-binding Kinase 1 (TBK1). Overexpressed ikkepsilon and tbk1 phosphorylate ser-536 in vivo and in vitro.
- TBK1 up-regulates the activity of IRF3 by phosphorylation at Ser405 (SHPLSLTsDQYKAYL), Ser396 (NTVDLHIsNSHPLSL), Ser386 (ARVGGASsLENTVDL), Ser398 (VDLHISNsHPLSLTS), Ser402 (ISNSHPLsLTSDQYK), Ser385 (MARVGGAsSLENTVD), Thr404 (NSHPLSLtSDQYKAY).
  Evidence (PMID 18440553; in vitro): Virus-induced phosphoactivation of irf-3, thought to be mediated directly or indirectly by ikk? And/or tbk1 occurs in the c-terminal region of irf-3 at seven ser/thr residues, 385sslentvdlhisnshplslts405 (fig. 1a).Within This region, irf-3 has two phosphorylation sites: site 1 includes ser385 and ser386, whereas site 2 includes ser396, ser398, ser402, ser405, and thr404.
  Evidence (PMID 14679297; Homo sapiens, T-lymphocyte): We show that purified recombinant ikk-epsilon and tbk1 directly phosphorylate the critical serine residues in irf3 allowing its translocation into the nucleus and production of interferon type i.
  Evidence (PMID 24622840; Homo sapiens): STING recruits TBK1 and IKKε and forms the TBK1-IKKε complex via the association with TRAF3. The TBK1 complex induces the phosphorylation, dimerization, and nuclear translocation of IRF3.
- TBK1 up-regulates AKT (protein family) by phosphorylation at Ser473 (RPHFPQFsYSASGTA).
  Evidence (PMID 21329883; Homo sapiens): Upon mitogen stimulation, triggering of the innate immune response, re-exposure to glucose, or oncogene activation, tbk1 is recruited to the exocyst, where it activates akt. Akt is a direct tbk1 substrate that connects tbk1 to prosurvival signaling.
- TBK1 destabilizes NFKBIA by phosphorylation at Ser36 (RHDSGLDsMKDEEYE).
  Evidence (PMID 11815618; Homo sapiens): Nuclear factor-kappaB activation depends on phosphorylation and degradation of its inhibitor protein, IkapapB. TBK-1 and IKK-i phosphorylate Ser36 of IkappaBalpha.
- TBK1 up-regulates IKBKB by binding.
  Evidence (PMID 14743216; Homo sapiens): A physical and functional map of the human tnf-alpha/nf-kappa b signal transduction pathway.
- TBK1 up-regulates the activity of IKBKB by phosphorylation.
  Evidence (PMID 30791439; Homo sapiens): Only TBK1 phosphorylates and activates IKKβ, functioning additionally as an IKK kinase [ xref ].
- TBK1 up-regulates AKT1 by phosphorylation at Ser473 (RPHFPQFsYSASGTA).
  Evidence (PMID 21329883; Homo sapiens): Upon mitogen stimulation, triggering of the innate immune response, re-exposure to glucose, or oncogene activation, tbk1 is recruited to the exocyst, where it activates akt. Akt is a direct tbk1 substrate that connects tbk1 to prosurvival signaling.
- IKK-complex (complex: IKBKB, CHUK, IKBKG) down-regulates FOXO (protein family) by phosphorylation at Ser644 (GLDFNFDsLISTQNV).
  Evidence (PMID 15084260; Homo sapiens, breast cancer cell): Ikappab kinase promotes tumorigenesis through inhibition of forkhead foxo3a. The tnf treatment of ht-29 cells increased ikk-dependent foxo3 ser644 phosphorylation.
- IKK-complex (complex) acts, with unknown effect, on IKBKG by phosphorylation at Ser376 (PPAPAYLsSPLALPS), Ser43 (PAMLHLPsEQGAPET); target in IKK-complex.
  Evidence (PMID 12657630; Homo sapiens): Phosphopeptide-mapping experiments with metabolically radiolabeled cells indicate that ikkbeta phosphorylates human ikkgamma at ser-31, ser-43, and ser-376
  Evidence (PMID 17977820; Homo sapiens): In this study we analyze the ikkbeta-mediated phosphorylation of the ikk-binding domain of nemo. In vitro, ikkbeta phosphorylates three serine residues in the domain of nemo at positions 43, 68, and 85. However, mutational analysis revealed that only the phosphorylation of serine 68 in the center of the ikk-binding domain plays an essential role for the formation and the function of the ikk complex. Thus, ser(68) phosphorylation attenuates the amino-terminal dimerization of nemo as well as the ikkbeta-nemo interaction. I
- IKK-complex (complex) down-regulates the activity of IKBKG by phosphorylation at Ser68 (LRDAIRQsNQILRER), Ser85 (ELLHFQAsQREEKEF); target in IKK-complex.
  Evidence (PMID 17977820; Homo sapiens): In this study we analyze the ikkbeta-mediated phosphorylation of the ikk-binding domain of nemo. In vitro, ikkbeta phosphorylates three serine residues in the domain of nemo at positions 43, 68, and 85. However, mutational analysis revealed that only the phosphorylation of serine 68 in the center of the ikk-binding domain plays an essential role for the formation and the function of the ikk complex. Thus, ser(68) phosphorylation attenuates the amino-terminal dimerization of nemo as well as the ikkbeta-nemo interaction. I
- IKK-complex (complex) up-regulates NfKb-p65/p50 (complex) by phosphorylation.
  Evidence (PMID 15489227; Homo sapiens): Chromatographic fractionation of cell extracts allowed the identification of two distinct enzymatic activities phosphorylating ser-536. Peak 1 represents an unknown kinase, whereas peak 2 contained ikkalpha, ikkbeta, ikkepsilon, and tbk1. collectively, our results provide evidence for at least five kinases that converge on ser-536 of p65 and a novel function for this phosphorylation site in the recruitment of components of the basal transcriptional machinery to the interleukin-8 promoter.
  Evidence (PMID 19609947; Homo sapiens, HEK-293 cell): Our data suggest that the stimulation of nfkb by akt is dependent on the phosphorylation of p65 at s534, mediated by ikk (ikb kinase) alfa and beta.
- IKK-complex (complex) destabilizes FOXO (protein family) by phosphorylation at Ser644 (GLDFNFDsLISTQNV).
  Evidence (PMID 19188143; Homo sapiens): Ikkbeta phosphorylates foxo3a at ser644. Ikappab kinase (ikk) physically interacts with, phosphorylates, and inhibits foxo3a independent of akt and causes proteolysis of foxo3a via the ub-dependent proteasome pathway
- IKK-complex (complex) down-regulates NFKBIA by phosphorylation at Ser32 (LLDDRHDsGLDSMKD), Ser36 (RHDSGLDsMKDEEYE).
  Evidence (PMID 9346241; Homo sapiens): We described the purification of a 900 kda protein kinase complex, the ikb kinase (ikk), that phosphorylates ikbalfa and ikbbeta at the sites that mediate their ubiquitination and degradation
  Evidence (PMID 21232017; Homo sapiens): Tak1 become activated and then phosphorilates and activates ikk2 which in turn now phosphorylates ikba, marking it for k48-ubiquitination and proteasomal degradation
- IKK-complex (complex) down-regulates IKK-complex (complex) by phosphorylation.
  Evidence (PMID 10195894; Homo sapiens): Once activated, ikkbeta autophosphorylated at a carboxyl-terminal serine cluster. Such phosphorylation decreased ikk activity and may prevent prolonged activation of the inflammatory response
- IKK-complex (complex) destabilizes NFKBIA by phosphorylation at Ser36 (RHDSGLDsMKDEEYE).
  Evidence (PMID 9346241; Homo sapiens, HeLa cell): We described the purification of a 900 kda protein kinase complex, the ikb kinase (ikk), that phosphorylates ikbalfa and ikbbeta at the sites that mediate their ubiquitination and degradation
- NLRP3 inflammasome (complex: CASP1, NLRP3, PYCARD) up-regulates Inflammation (phenotype) (indirect).
  Evidence (PMID 32133002; Homo sapiens): Both the NLRP3 inflammasome activation and the subsequent inflammation play significant roles in defending against viral infections. However, aberrant NLRP3 inflammasome activation or chronic inflammation can also lead to severe pathological injury. Accordingly, activation of the NLRP3 inflammasome and its associated inflammation is a double-edged sword for host to defense viral infection. Modulating the NLRP3 inflammasome activity can prove to be a promising strategy for the intervention of viral diseases.
- AKT (protein family: AKT1, AKT2, AKT3) down-regulates the activity of GSK3B by phosphorylation at Ser9 (SGRPRTTsFAESCKP).
  Evidence (PMID 16293724; Homo sapiens, HEK-293T cell): Free Gbg subunits liberated upon Gas activation,directly stimulate the activity of PI3K and Akt, leading to phosphorylation and inactivation of GSK-3b. Ultimately, these processes result in the stabilization and nuclear translocation of b-catenin, thereby stimulating LEF and b-catenin–dependent gene expression and the aberrant growth of colon cancer cells.
  Evidence (PMID 23552696; Homo sapiens): Active AKT, a common mediator of cell survival signals induced by radiation through multiple intracellular signaling pathways,11, 12 suppresses apoptosis. AKT positively regulates cyclin D1 expression through inactivation of glycogen synthase kinase 3_ (GSK3_). The AKT-mediated phosphorylation of glycogen synthase kinase 3_ on serine9 decreases its kinase activity for Thr286 of cyclin D1, which inhibits the nuclear export and the cytoplasmic proteasomal degradation of cyclin D1
  Evidence (PMID 9373175; Homo sapiens, HEK-293 cell): Evidence that the inhibition of glycogen synthase kinase-3_ by IGF-1 is mediated by PDK1/PKB-induced phosphorylation of Ser-9
- AKT (protein family) down-regulates FOXO (protein family) by phosphorylation at Thr32 (QSRPRSCtWPLPRPE), Ser262 (TFRPRSSsNASSVST), Ser256 (SPRRRAAsMDNNSKF), Thr24 (LPRPRSCtWPLPRPE), Ser319 (TFRPRTSsNASTISG), Ser197 (APRRRAAsMDSSSKL).
  Evidence (PMID 16272144; Homo sapiens): Foxo4 transcription factor, also referred to afx, contains three putative phosphorylation motif sites for protein kinase b (pkb), thr32, ser197, and ser262, and it is proposed that phosphorylated foxo4 stays in the cytosol and is imported to the nucleus through dephosphorylation to induce target gene expression
  Evidence (PMID 18394876; Homo sapiens): The phosphorylation of the two remaining akt-dependent sites inhibits foxo6 transcriptional activity
  Evidence (PMID 10377430; in vitro, CV-1 cell): Here we show that the activation of phosphatidylinositol 3 (PI3) kinase by extracellular growth factors induces phosphorylation, nuclear export, and transcriptional inactivation of FKHR1, a member of the FKHR subclass of the forkhead family of transcription factors. Protein kinase B (PKB)/Akt, a key mediator of PI3 kinase signal transduction, phosphorylated recombinant FKHR1 in vitro at threonine-24 and serine-253. Mutants FKHR1(T24A), FKHR1(S253A), and FKHR1(T24A/S253A) were resistant to both PKB/Akt-mediated phosphorylation and PI3 kinase-stimulated nuclear export.
  Evidence (PMID 21620960; Homo sapiens): Akt phosphorylates members of the foxo factors (forkhead family of transcription factors), leading to binding of 14-3-3 proteins and cytoplasmic localisation. In particular, akt phosphorylates foxo1 on thr24, ser256 and ser319. Foxo 3alfa and foxo4 are phosphorylated on equivalent sites. In addition, phosphorylation of afx by protein kinase b inhibits its transcriptional activity.
  Evidence (PMID 11237865; Homo sapiens): The transcription factor, forkhead in rhabdomyosarcoma (fkhr), is phosphorylated at three amino acid residues (thr-24, ser-256 and ser-319) by protein kinase b (pkb)alpha.Fkhr (forkhead in rhabdomyosarcoma), afx (all1 fused gene from chromosome x) and fkhrl1 (fkhr-like 1) are phosphorylated directly by pkb in cells, preventing them from stimulating gene transcription and leading to their exit from the nucleus
  Evidence (PMID 21798082; Homo sapiens): Akt inactivates protein degradation by phosphorylating and thus repressing the transcription factors of the foxo family, and stimulates protein synthesis via the mammalian target of rapamycin (mtor) and glycogen synthase kinase 3b (gsk3b).
- AKT (protein family) down-regulates the activity of FOXO (protein family) by phosphorylation at Ser197 (APRRRAAsMDSSSKL), Thr32 (QSRPRSCtWPLQRPE), Ser253 (APRRRAVsMDNSNKY), Ser315 (DFRSRTNsNASTVSG), Ser262 (TFRPRSSsNASSVST).
  Evidence (PMID 10217147; Mus musculus, NIH-3T3-A14 cell): Here we show that protein kinase B phosphorylates AFX, a human orthologue of daf -16 (refs 5, 6, 9), both in vitro and in vivo.
  Evidence (PMID 19188143; Homo sapiens, breast cancer cell, prostate gland cancer cell, leukemia cell, glioblastoma cell): Akt-dependent phosphorylation of foxo3a (thr32, ser253, and ser315 for human foxo3) enhances foxo3a/14-3-3 Interaction and promotes foxo3a nuclear export to the cytoplasm, resulting in the repression of foxo3a transcriptional function
  Evidence (PMID 19188143; Homo sapiens, breast cancer cell, prostate gland cancer cell, leukemia cell, glioblastoma cell): Akt-dependent phosphorylation of foxo3a (thr32, ser253, and ser315 for human foxo3) enhances foxo3a/14?3?3 Interaction and promotes foxo3a nuclear export to the cytoplasm, resulting in the repression of foxo3a transcriptional function
  Evidence (PMID 18423396; Mus musculus, MEF cell): Akt1/PKBalpha was found to be the major regulator of phosphorylation and nuclear export of FoxO1, whose presence in the nucleus strongly attenuates adipocyte differentiation
- AKT (protein family) down-regulates SMAD3 by binding.
  Evidence (PMID 15048128; Homo sapiens): Pkb inhibits smad3 by preventing its phosphorylation, binding to smad4 and nuclear translocation. [...] Regulation of smad3 by pkb occurs through a kinase-activity-independent mechanism, resulting in a decrease in smad3-mediated transcription and protection of cells against tgf-beta-induced apoptosis.
- AKT (protein family) down-regulates the activity of MAPK14 (indirect).
  Evidence (PMID 12697749; Homo sapiens, breast cancer cell): Our data indicate that akt2 inhibits cisplatin-induced jnk/p38 and bax activation through phosphorylation of ask1
- AKT (protein family) stabilizes XIAP by phosphorylation at Ser87 (VGRHRKVsPNCRFIN).
  Evidence (PMID 14645242; Homo sapiens, ovary cancer cell): Akt, including akt1 and akt2, interacts with and phosphorylates x-linked inhibitor of apoptosis protein (xiap) at residue serine-87 in vitro and in vivo. Phosphorylation of xiap by akt protects xiap from ubiquitination and degradation in response to cisplatin.
- AKT (protein family) destabilizes FOXO (protein family) by phosphorylation at Ser253 (APRRRAVsMDNSNKY), Thr32 (QSRPRSCtWPLQRPE), Ser315 (DFRSRTNsNASTVSG).
  Evidence (PMID 19951971; Homo sapiens): AKT phosphorylates FOXO3a at three conserved sites (Thr32, Ser253 and Ser315), therefore creating binding sites for the 14-3-3 chaperone proteins and leading to the active export of FOXO3a to the cytoplasm where it is targeted for proteasomal degradation.
  Evidence (PMID 21440011; Homo sapiens): Phosphorylation of FoxOs by Akt inhibits transcriptional functions of FoxOs and contributes to cell survival, growth and proliferation.The PI3K/Akt signaling regulates cell proliferation and survival in part by phosphorylating FoxOs to promote their interaction with 14-3-3 protein that results in nuclear exclusion and eventual ubiquitin proteasome pathway (UPP)-dependent degradation of FoxOs
- AKT (protein family) down-regulates GSK3B by phosphorylation.
  Evidence (PMID 28712664): AKT phosphorylates and inhibits GSK3 in addition to many other substrates including TSC2, FOXO proteins, TBC1D4.
- AKT (protein family) down-regulates FOXO (protein family) by relocalization.
  Evidence (PMID 18423396; Mus musculus, MEF cell): Akt1/PKBalpha was found to be the major regulator of phosphorylation and nuclear export of FoxO1, whose presence in the nucleus strongly attenuates adipocyte differentiation
- AKT (protein family) up-regulates the activity of CREB1 by phosphorylation at Ser119 (EILSRRPsYRKILND).
  Evidence (PMID 9829964; Homo sapiens): The nuclear factor CREB stimulates the expression of cellular genes following its protein kinase A-mediated phosphorylation at Ser-133. Ser-133 phosphorylation, in turn, activates target gene expression by promoting recruitment of the co-activator CBP.  When overexpressed in serum-stimulated cells, Akt/PKB potently induced Ser-133 phosphorylation of CREB and promoted recruitment of CBP.
  Evidence (PMID 9829964; Homo sapiens, HEK-293 cell): When overexpressed in serum-stimulated cells, Akt/PKB potently induced Ser-133 phosphorylation of CREB and promoted recruitment of CBP. Correspondingly, Akt/PKB stimulated target gene expression via CREB in a phospho(Ser-133)-dependent manner.
- AKT (protein family) down-regulates the activity of IRAK1 by phosphorylation at Thr100 (LRARDIItAWHPPAP).
  Evidence (PMID 11976320; Homo sapiens, HEK-293 cell): CaMKKc and Akt overexpression increases IRAK1 phosphorylation at Thr100, and point mutation of this site abrogates the inhibitory effect of Akt on IRAK1-mediated NF-kappaB activation.
- AKT (protein family) up-regulates CHUK by phosphorylation at Thr23 (EMRERLGtGGFGNVC); target in IKK-complex.
  Evidence (PMID 19609947; Homo sapiens): Although there are likely to be multiple levels of crosstalk between the pi3k-akt and nf-kb pathways, one mechanism has been attributed to direct phosphorylation of the amino acid residue t23 on ikb kinase alfa (ikkalfa) by akt, thereby leading to activation of this kinase upstream of nf-kb akt mediates ikkalpha phosphorylation at threonine 23 akt transiently associates in vivo with ikk and induces ikk activation. Akt mediates ikkalfa phosphorylation at threonine 23.Akt phosphorylates ikkalpha on t23, and this phosphorylation event is a prerequisite for the phosphorylation of p65 at s534 by ikkalpha and beta
- AKT (protein family) down-regulates Apoptosis (phenotype) (indirect).
  Evidence (PMID 14663477; in vitro): Multiple studies supporting the role of Akt in apoptosis suppression have connected Akt to cell death regulation either by demonstrating its downregulation following pro-apoptotic insults, or by using gene-transfer experiments that transduce both activated, anti-apoptotic and inactive, pro-apoptotic mutants of Akt.
- AKT (protein family) down-regulates MAP2K4 by phosphorylation at Ser80 (IERLRTHsIESSGKL).
  Evidence (PMID 11707464; Homo sapiens, HEK-293 cell): Akt phosphorylated sek1 on serine 78.
- AKT (protein family) up-regulates Proliferation (phenotype) (indirect).
  Evidence (PMID 24743741; Homo sapiens): Activation of PDGFRα stimulates proliferation of PDGFRα(+) cells through PI3K-Akt and MEK2-MAPK signaling pathways, and aberrant accumulation of PDGFRα(+) cells was conspicuous in muscles of patients with both genetic and non-genetic muscle diseases.
  Evidence (PMID 16982699; Mus musculus): Protein kinase B (PKB/Akt) is an important modulator of insulin signaling, cell proliferation, and survival. Using small interfering RNA duplexes in nontransformed mammalian cells, we show that only Akt1 is essential for cell proliferation
- AKT (protein family) down-regulates the activity of MAP2K4 by phosphorylation at Ser80 (IERLRTHsIESSGKL).
  Evidence (PMID 11707464; Homo sapiens, HEK-293T cell): Akt (Protein Kinase B) Negatively Regulates SEK1 by Means of Protein Phosphorylation. In vitro and in vivo (32)P labeling indicated that Akt phosphorylated SEK1 on serine 78. The SEK1 mutant SEK1(S78A) was resistant to Akt-induced inhibition.
- AKT (protein family) up-regulates IKK-complex (complex) by phosphorylation.
  Evidence (PMID 19609947; Homo sapiens, thymoma cell): Although there are likely to be multiple levels of crosstalk between the pi3k-akt and nf-kb pathways, one mechanism has been attributed to direct phosphorylation of the amino acid residue t23 on ikb kinase alfa (ikkalfa) by akt, thereby leading to activation of this kinase upstream of nf-kb akt mediates ikkalpha phosphorylation at threonine 23 akt transiently associates in vivo with ikk and induces ikk activation. Akt mediates ikkalfa phosphorylation at threonine 23.Akt phosphorylates ikkalpha on t23, and this phosphorylation event is a prerequisite for the phosphorylation of p65 at s534 by ikkalpha and beta
- miR-155 (microRNA) increases the expression of JUN by post transcriptional regulation.
  Evidence (PMID 24708856; Homo sapiens): We found overexpression of miR-155 led to increase in cJUN, FOS and TRIB2, and decrease in MEIS1, GFI1, cMYC and JARID2.
- JAK1 (Tyrosine-protein kinase JAK1) up-regulates the activity of STAT3 by phosphorylation at Tyr705 (DPGSAAPyLKTKFIC).
  Evidence (PMID 19723038; Homo sapiens): The activation of stat-3 is regulated by phosphorylation of tyrosine 705 by receptor and nonreceptor protein tyrosine kinases. These include epidermal growth factor receptor (egfr) kinase, src, janus-activated kinases (jak), and extracellular signal-regulated kinase (erk).
  Evidence (PMID 26260587; Mus musculus): IL10R2 recruits cytoplasmic protein Jak1 followed by phosphorylation of tyrosine at position 705 in the STAT3 (705Y-STAT3) molecule. Phosphorylated STAT3 forms a homodimer, which is then translocated to the nucleus to facilitate transcriptional regulation of target genes.
- JAK1 up-regulates the activity of STAT3 by binding.
  Evidence (PMID 24710148; Homo sapiens): The binding of lif to the lifr induces its heterodimerization with gp130. The formation of this complex results in the activation of the receptor-associated janus kinases (jaks), in the phosphorylation of receptor docking sites, and finally in the recruitment of src homology-2 (sh2) domain containing proteins such as stat3 (signal transducer and activator of transcription 3).
- AKT1 (RAC-alpha serine/threonine-protein kinase) down-regulates the activity of FOXO (protein family) by phosphorylation at Ser197 (APRRRAAsMDSSSKL), Ser253 (APRRRAVsMDNSNKY), Thr32 (QSRPRSCtWPLQRPE), Ser262 (TFRPRSSsNASSVST), Ser315 (DFRSRTNsNASTVSG).
  Evidence (PMID 18423396; Mus musculus, MEF cell): Akt1/PKBalpha was found to be the major regulator of phosphorylation and nuclear export ofFoxO1, whose presence in the nucleus strongly attenuates adipocyte differentiation.
  Evidence (PMID 10217147; Mus musculus, NIH-3T3-A14 cell): Here we show that protein kinase B phosphorylates AFX, a human orthologue of daf -16 (refs 5, 6, 9), both in vitro and in vivo.
  Evidence (PMID 19188143; Homo sapiens, breast cancer cell, prostate gland cancer cell, leukemia cell, glioblastoma cell): Akt-dependent phosphorylation of foxo3a (thr32, ser253, and ser315 for human foxo3) enhances foxo3a/14?3?3 Interaction and promotes foxo3a nuclear export to the cytoplasm, resulting in the repression of foxo3a transcriptional function
  Evidence (PMID 19188143; Homo sapiens, breast cancer cell, prostate gland cancer cell, leukemia cell, glioblastoma cell): Akt-dependent phosphorylation of foxo3a (thr32, ser253, and ser315 for human foxo3) enhances foxo3a/14-3-3 Interaction and promotes foxo3a nuclear export to the cytoplasm, resulting in the repression of foxo3a transcriptional function
  Evidence (PMID 21798082; Homo sapiens, skeletal muscle): Akt inactivates protein degradation by phosphorylating and thus repressing the transcription factors of the foxo family, and stimulates protein synthesis via the mammalian target of rapamycin (mtor) and glycogen synthase kinase 3b (gsk3b).
- AKT1 destabilizes FOXO (protein family) by phosphorylation at Thr32 (QSRPRSCtWPLQRPE), Ser315 (DFRSRTNsNASTVSG), Ser253 (APRRRAVsMDNSNKY).
  Evidence (PMID 19951971): AKT phosphorylates FOXO3a at three conserved sites (Thr32, Ser253 and Ser315), therefore creating binding sites for the 14-3-3 chaperone proteins and leading to the active export of FOXO3a to the cytoplasm where it is targeted for proteasomal degradation.
  Evidence (PMID 21440011; Homo sapiens): Phosphorylation of FoxOs by Akt inhibits transcriptional functions of FoxOs and contributes to cell survival, growth and proliferation.The PI3K/Akt signaling regulates cell proliferation and survival in part by phosphorylating FoxOs to promote their interaction with 14-3-3 protein that results in nuclear exclusion and eventual ubiquitin proteasome pathway (UPP)-dependent degradation of FoxOs
- AKT1 up-regulates the activity of CREB1 by phosphorylation at Ser119 (EILSRRPsYRKILND).
  Evidence (PMID 9829964; Homo sapiens, HEK-293 cell): When overexpressed in serum-stimulated cells, Akt/PKB potently induced Ser-133 phosphorylation of CREB and promoted recruitment of CBP. Correspondingly, Akt/PKB stimulated target gene expression via CREB in a phospho(Ser-133)-dependent manner.
- AKT1 down-regulates the activity of GSK3B by phosphorylation at Ser9 (SGRPRTTsFAESCKP).
  Evidence (PMID 23552696; Homo sapiens): Active AKT, a common mediator of cell survival signals induced by radiation through multiple intracellular signaling pathways,11, 12 suppresses apoptosis. AKT positively regulates cyclin D1 expression through inactivation of glycogen synthase kinase 3beta (GSK3B). The AKT-mediated phosphorylation of glycogen synthase kinase 3b on serine9 decreases its kinase activity for Thr286 of cyclin D1, which inhibits the nuclear export and the cytoplasmic proteasomal degradation of cyclin D1
  Evidence (PMID 9373175; Homo sapiens, HEK-293 cell): Evidence that the inhibition of glycogen synthase kinase-3beta by IGF-1 is mediated by PDK1/PKB-induced phosphorylation of Ser-9
- AKT1 down-regulates FOXO (protein family) by phosphorylation at Ser319 (TFRPRTSsNASTISG), Ser197 (APRRRAAsMDSSSKL), Ser256 (SPRRRAAsMDNNSKF), Thr32 (QSRPRSCtWPLPRPE), Ser262 (TFRPRSSsNASSVST), Thr24 (LPRPRSCtWPLPRPE).
  Evidence (PMID 11237865; Homo sapiens): The transcription factor, forkhead in rhabdomyosarcoma (fkhr), is phosphorylated at three amino acid residues (thr-24, ser-256 and ser-319) by protein kinase b (pkb)alpha.Fkhr (forkhead in rhabdomyosarcoma), afx (all1 fused gene from chromosome x) and fkhrl1 (fkhr-like 1) are phosphorylated directly by pkb in cells, preventing them from stimulating gene transcription and leading to their exit from the nucleus
  Evidence (PMID 18394876; Homo sapiens): The phosphorylation of the two remaining akt-dependent sites inhibits foxo6 transcriptional activity
  Evidence (PMID 16272144; Homo sapiens): Foxo4 transcription factor, also referred to afx, contains three putative phosphorylation motif sites for protein kinase b (pkb), thr32, ser197, and ser262, and it is proposed that phosphorylated foxo4 stays in the cytosol and is imported to the nucleus through dephosphorylation to induce target gene expression
  Evidence (PMID 21798082; Homo sapiens): Akt inactivates protein degradation by phosphorylating and thus repressing the transcription factors of the foxo family, and stimulates protein synthesis via the mammalian target of rapamycin (mtor) and glycogen synthase kinase 3b (gsk3b).
  Evidence (PMID 10377430; in vitro, CV-1 cell): Here we show that the activation of phosphatidylinositol 3 (PI3) kinase by extracellular growth factors induces phosphorylation, nuclear export, and transcriptional inactivation of FKHR1, a member of the FKHR subclass of the forkhead family of transcription factors. Protein kinase B (PKB)/Akt, a key mediator of PI3 kinase signal transduction, phosphorylated recombinant FKHR1 in vitro at threonine-24 and serine-253. Mutants FKHR1(T24A), FKHR1(S253A), and FKHR1(T24A/S253A) were resistant to both PKB/Akt-mediated phosphorylation and PI3 kinase-stimulated nuclear export.
  Evidence (PMID 21620960; Homo sapiens): Akt phosphorylates members of the foxo factors (forkhead family of transcription factors), leading to binding of 14-3-3 proteins and cytoplasmic localisation. In particular, akt phosphorylates foxo1 on thr24, ser256 and ser319. Foxo 3alfa and foxo4 are phosphorylated on equivalent sites. In addition, phosphorylation of afx by protein kinase b inhibits its transcriptional activity.
- AKT1 down-regulates FOXO (protein family) by relocalization.
  Evidence (PMID 18423396; Mus musculus, MEF cell): Akt1/PKBalpha was found to be the major regulator of phosphorylation and nuclear export ofFoxO1, whose presence in the nucleus strongly attenuates adipocyte differentiation.
- AKT1 down-regulates the activity of IRAK1 by phosphorylation at Thr100 (LRARDIItAWHPPAP).
  Evidence (PMID 11976320; Homo sapiens, HEK-293 cell): CaMKKc and Akt overexpression increases IRAK1 phosphorylation at Thr100, and point mutation of this site abrogates the inhibitory effect of Akt on IRAK1-mediated NF-kappaB activation.
- AKT1 down-regulates the activity of GSK3B.
  Evidence (PMID 15829723; Homo sapiens, skeletal muscle): GSK-3beta activity can be inhibited by Akt phosphorylation (12), which may provide a mechanism for Akt to promote muscle growth through inhibition of the negative regulator GSK-3beta.
- AKT1 up-regulates CHUK by phosphorylation at Thr23 (EMRERLGtGGFGNVC); target in IKK-complex.
  Evidence (PMID 19609947; Homo sapiens): Although there are likely to be multiple levels of crosstalk between the pi3k-akt and nf-kb pathways, one mechanism has been attributed to direct phosphorylation of the amino acid residue t23 on ikb kinase alfa (ikkalfa) by akt, thereby leading to activation of this kinase upstream of nf-kb akt mediates ikkalpha phosphorylation at threonine 23 akt transiently associates in vivo with ikk and induces ikk activation. Akt mediates ikkalfa phosphorylation at threonine 23.Akt phosphorylates ikkalpha on t23, and this phosphorylation event is a prerequisite for the phosphorylation of p65 at s534 by ikkalpha and beta
- AKT1 down-regulates SMAD3 by binding.
  Evidence (PMID 15048128; Homo sapiens): Pkb inhibits smad3 by preventing its phosphorylation, binding to smad4 and nuclear translocation. [...] Regulation of smad3 by pkb occurs through a kinase-activity-independent mechanism, resulting in a decrease in smad3-mediated transcription and protection of cells against tgf-beta-induced apoptosis.
- AKT1 stabilizes XIAP by phosphorylation at Ser87 (VGRHRKVsPNCRFIN).
  Evidence (PMID 14645242; Homo sapiens, ovary cancer cell): Akt, including akt1 and akt2, interacts with and phosphorylates x-linked inhibitor of apoptosis protein (xiap) at residue serine-87 in vitro and in vivo. Phosphorylation of xiap by akt protects xiap from ubiquitination and degradation in response to cisplatin.
- AKT1 up-regulates IKK-complex (complex) by phosphorylation.
  Evidence (PMID 19609947; Homo sapiens, thymoma cell): Although there are likely to be multiple levels of crosstalk between the pi3k-akt and nf-kb pathways, one mechanism has been attributed to direct phosphorylation of the amino acid residue t23 on ikb kinase alfa (ikkalfa) by akt, thereby leading to activation of this kinase upstream of nf-kb akt mediates ikkalpha phosphorylation at threonine 23 akt transiently associates in vivo with ikk and induces ikk activation. Akt mediates ikkalfa phosphorylation at threonine 23.Akt phosphorylates ikkalpha on t23, and this phosphorylation event is a prerequisite for the phosphorylation of p65 at s534 by ikkalpha and beta
- AKT1 down-regulates MAP2K4 by phosphorylation at Ser80 (IERLRTHsIESSGKL).
  Evidence (PMID 11707464; Homo sapiens, HEK-293 cell): Akt phosphorylated sek1 on serine 78.
- AKT1 up-regulates Proliferation (phenotype) (indirect).
  Evidence (PMID 24743741; Homo sapiens): Activation of PDGFRα stimulates proliferation of PDGFRα(+) cells through PI3K-Akt and MEK2-MAPK signaling pathways, and aberrant accumulation of PDGFRα(+) cells was conspicuous in muscles of patients with both genetic and non-genetic muscle diseases.
- AKT1 up-regulates the activity of AKT1 by phosphorylation at Ser246 (LSRERVFsEDRARFY), Thr72 (TERPRPNtFIIRCLQ).
  Evidence (PMID 16549426; in vitro): Autophosphorylation of Akt on Thr-72 and Ser-246 appeared to require prior phosphorylation of Akt on Thr-308 and Ser-473. Compared with wild-type Akt, Akt/T72A/S246A mutant exhibited markedly reduced basal Akt kinase activity and response to cellular stimulation by insulin-like growth factor-1, and also conferred less cellular resistance to doxorubicin-induced apoptosis.
- AKT1 up-regulates the quantity of ITCH by phosphorylation at Ser257 (PSRPPRPsRPPPPTP).
  Evidence (PMID 30517763; Homo sapiens, MDA-MB-231 cell): AKT1-mediated phosphorylation of ITCH at Ser257 drives its nuclear translocation
- MAPK8 (Mitogen-activated protein kinase 8) up-regulates the activity of JUN by phosphorylation at Ser73 (VGLLKLAsPELERLI), Ser63 (KNSDLLTsPDVGLLK).
  Evidence (PMID 8137421; Chlorocebus aethiops, COS-7 cell): JNK1 binds to the c-Jun transactivation domain and phosphorylates it on Ser-63 and Ser-73. The effect on AP-1 transcriptional activity results, in part, from enhanced phosphorylation of the c-Jun NH2-terminal activation domain.
  Evidence (PMID 8137421; Chlorocebus aethiops, COS cell): The jnk-mediated phosphorylation of both ser63 and ser73 within the transactivation domain of c-jun potentiates its transcriptional activity.
- MAPK8 up-regulates FOXO (protein family) by phosphorylation at Thr455 (ALGTPVLtPPTEAAS), Thr451 (PIPKALGtPVLTPPT).
  Evidence (PMID 15538382; Homo sapiens): Upon treatment of cells with h2o2, the small gtpase ral is activated and this results in a jnk-dependent phosphorylation of foxo4 on threonine 447 and threonine 451. This ral-mediated, jnk-dependent phosphorylation is involved in the nuclear translocation and transcriptional activation of foxo4 after h2o2 treatment.
- MAPK8 up-regulates TP53 by phosphorylation at Ser20 (PLSQETFsDLWKLLP), Thr81 (APAPAAPtPAAPAPA).
  Evidence (PMID 11896587; Homo sapiens): These findings strongly suggest that jnks are the major direct signaling mediators of uvb-induced p53 phosphorylation at serine 20. furthermore, phosphorylation of p53 at serine 20 by uvb-activated jnks and uvb-induced p53-dependent transcriptional activity were suppressed in jnk1 or jnk2 knockout (jnk1(-/-) or jnk2(-/-)) cells.
  Evidence (PMID 12531896; Homo sapiens): Wr1065 activates the jnk (c-jun n-terminal kinase), decreases complex formation between p53 and inactive jnk, and phosphorylates p53 at thr-81, a known site of phosphorylation by jnk.
  Evidence (PMID 9724739; Homo sapiens): Activated jnk phosphorylates p53
- MAPK8 up-regulates the activity of STAT3 by phosphorylation at Ser727 (NTIDLPMsPRTLDSL).
  Evidence (PMID 23255093; Homo sapiens, BEAS-2B cell): Transfection of the cells with sirna specific for jnk1 revealed that jnk silencing reduced serine727 phosphorylation of stat3,
- MAPK8 up-regulates the activity of TP53 by phosphorylation at Ser20 (PLSQETFsDLWKLLP).
  Evidence (PMID 11896587; Mus musculus, JB6 cell): Serine 20 phosphorylation of p53 has been shown to be required for the activation of p53 following UV radiation. we determined the role of map kinases in uvb-induced phosphorylation and found that jnks are directly involved in the phosphorylation of p53 at serine 20
- MAPK8 stabilizes TP53 by phosphorylation at Thr81 (APAPAAPtPAAPAPA).
  Evidence (PMID 11283254; Homo sapiens, HEK-293 cell): Jnk phosphorylated p53 at t81 in response to dna damage and stress-inducing agents, as determined by phospho-specific antibodies to t81 . Jun NH2-terminal kinase phosphorylation of p53 on Thr-81 is important for p53 stabilization and transcriptional activities in response to stress.
- MAPK8 up-regulates IRF3 by phosphorylation at Ser173 (PCPQPLRsPSLDNPT).
  Evidence (PMID 19153595; Homo sapiens): In this study, we show that another kinase, c-jun-nh(2)-terminal kinase (jnk), phosphorylates irf3 on its n-terminal serine 173 residuejnk1 can synergize the action of irf3(5d), but not the s173a-irf3(5d) mutant
- MAPK8 up-regulates the activity of AKT1 by phosphorylation at Thr450 (TAQMITItPPDQDDS).
  Evidence (PMID 16306447; Rattus norvegicus, cardiomyocyte cell line): We report that JNKs are necessary for the reactivation of Akt after ischemic injury. We identified Thr450 of Akt as a residue that is phosphorylated by JNKs, and the phosphorylation status of Thr450 regulates reactivation of Akt after hypoxia, apparently by priming Akt for subsequent phosphorylation by 3-phosphoinositide-dependent protein kinase.
- MAPK8 up-regulates the activity of ITCH by phosphorylation at Ser240 (RRVSGNNsPSLSNGG), Thr263 (PSRPPPPtPRRPASV), Ser273 (RPASVNGsPSATSES).
  Evidence (PMID 16446428; Homo sapiens, HEK-293 cell): Itch undergoes JNK1-mediated phosphorylation that greatly enhances its enzymatic activity. To investigate how phosphorylation activates an E3 Ub ligase we have identified the JNK1 phosphorylation sites within Itch as S199, S232, and T222
  Evidence (PMID 16469705; Mus musculus, hepatocyte): This is not due to direct c-FLIP phosphorylation but depends on JNK-mediated phosphorylation and activation of the E3 ubiquitin ligase Itch,
  Evidence (PMID 15358865; Mus musculus, helper T-lymphocyte): Activation of the Jun amino-terminal kinase (JNK) mitogen-activated protein kinase cascade after T cell stimulation accelerated degradation of c-Jun and JunB through phosphorylation-dependent activation of the E3 ligase Itch.
- MAPK8 up-regulates ITCH by phosphorylation.
  Evidence (PMID 16469705; Homo sapiens): Here we show that tnfalpha-mediated jnk activation accelerates turnover of the nf-kappab-induced antiapoptotic protein c-flip, an inhibitor of caspase-8. This is not due to direct c-flip phosphorylation but depends on jnk-mediated phosphorylation and activation of the e3 ubiquitin ligase itch, which specifically ubiquitinates c-flip and induces its proteasomal degradation.
- ATG12/5/16L1 (complex: ATG12, ATG16L1, ATG5) up-regulates Autophagosome_formation (phenotype) (indirect).
  Evidence (PMID 23321721; in vitro): Dissecting the role of the Atg12-Atg5-Atg16 complex during autophagosome formation
- ITCH (E3 ubiquitin-protein ligase Itchy homolog) up-regulates the activity of RIPK2 by binding.
  Evidence (PMID 40185717; Homo sapiens, HCT-116 cell): ITCH preferentially binds to RIPK2, promoting its K63-linked ubiquitination while simultaneously protecting YAP protein levels and maintaining its nuclear localization in CRC cells.
- ITCH up-regulates SMAD2 by ubiquitination.
  Evidence (PMID 15350225; Homo sapiens): Itch promotes ubiquitination of smad2 and augments smad2 phosphorylation that requires an intact ligase activity of itch. Moreover, itch facilitates complex formation between tgf-beta receptor and smad2 and enhances tgf-beta-induced transcription.

Genes: AIFM2, AKT1, AKT2, AKT3, ATG12, ATG16L1, ATG5, BIRC3, CASP1, CCL2, CHUK, CLIP1, CREB1, EP300, FOXO1, FOXO3, FOXO4, FOXO6, GSK3B, IFNG, IKBKB, IKBKG, IL1B, IL1R1, IL6, IL6R, IL6ST, IRAK1, IRF3, IRF4, ITCH, JAK1, JUN, MAP2K3, MAP2K4, MAP2K6, MAP2K7, MAP3K7, MAPK10, MAPK11, MAPK12, MAPK13, MAPK14, MAPK3, MAPK8, MAPK9, MYD88, NFKB1, NFKBIA, NLRP3, NOD2, NOS2, NOTCH2, PELI3, PRKACA, PRKACB, PRKACG, PYCARD, RBCK1, RELA, RIPK2, RNF31, RPS6KA5, SLC15A1, SLC15A4, SMAD2, SMAD3, STAT3, TAB1, TAB2, TBK1, TGFBR1, TICAM1, TICAM2, TIRAP, TLR2, TLR4, TNF, TP53, TRAF6, TRIP6, XIAP, ZNRF4